purine metabolism in Escherichia coli ED1a
Subsystem of iECED1_1282, a genome-scale metabolic model of Escherichia coli ED1a. It holds 1 reaction and 1 gene.

1. Deoxyadenylate kinase, EC 2.7.4.11, 2.7.4.13, 2.7.4.3
   ATP + DAMP <-> ADP + DADP  (cytosol)
   Genes: adk [ECED1_0497]